Deleted entry
EC 2.1.1.30
Class: Transferases > Transferring one-carbon groups > Methyltransferases

## Comment
Deleted entry: tRNA (purine-2- or -6-)-methyltransferase. Reactions previously described are due to EC 2.1.1.32 tRNA (guanine-N2-)-methyltransferase

## History
EC 2.1.1.30 created 1972, deleted 1981
